Organism: Bacillus cereus (strain AH187)

Sub-pathway: glycine from L-serine
Step 1 of 1: Serine hydroxymethyltransferase, gene glyA (BCAH187_A5494), UniProt B7HY76, EC 2.1.2.1
  (6R)-5,10-methylene-5,6,7,8-tetrahydrofolate + glycine + H2O = (6S)-5,6,7,8-tetrahydrofolate + L-serine [RHEA:15481]
  Cofactors: pyridoxal 5'-phosphate
  Location: Cytoplasm
  Function: Catalyzes the reversible interconversion of serine and glycine with tetrahydrofolate (THF) serving as the one-carbon carrier. This reaction serves as the major source of one-carbon groups required for the biosynthesis of purines, thymidylate, methionine, and other important biomolecules. Also exhibits THF-independent aldolase activity toward beta-hydroxyamino acids, producing glycine and aldehydes, via a retro-aldol mechanism.
  Evidence for the pathway: by sequence model

Pathway: glycine biosynthesis (amino-acid biosynthesis) in Bacillus cereus (strain AH187).
